Organism: Listeria monocytogenes serovar 1/2a (strain ATCC BAA-679 / EGD-e)

Member: 2-succinyl-5-enolpyruvyl-6-hydroxy-3-cyclohexene-1-carboxylate synthase, gene menD (lmo1675), UniProt Q8Y6K9, EC 2.2.1.9
  isochorismate + 2-oxoglutarate + H(+) = 5-enolpyruvoyl-6-hydroxy-2-succinyl-cyclohex-3-ene-1-carboxylate + CO2 [RHEA:25593]
  Cofactors: Mg(2+), Mn(2+), thiamine diphosphate
  Evidence for the pathway: by sequence model
Member: 2-succinylbenzoate--CoA ligase, gene menE (lmo1672), UniProt P58730, EC 6.2.1.26
  2-succinylbenzoate + ATP + CoA = 2-succinylbenzoyl-CoA + AMP + diphosphate [RHEA:17009]
  Evidence for the pathway: by sequence model

Sub-pathway: menaquinol from 1,4-dihydroxy-2-naphthoate
Step 2 of 2: Demethylmenaquinone methyltransferase, gene menG (lmo1931), UniProt P67055, EC 2.1.1.163
  a 2-demethylmenaquinol + S-adenosyl-L-methionine = a menaquinol + S-adenosyl-L-homocysteine + H(+) [RHEA:42640]
  Evidence for the pathway: by sequence model

Pathway: menaquinone biosynthesis (quinol/quinone metabolism) in Listeria monocytogenes serovar 1/2a (strain ATCC BAA-679 / EGD-e).
